fabp6 (ZFIN:ZDB-GENE-040625-49)
Organism: Danio rerio
Type: Gene Ontology causal activity model

Annotated activities:
- fabp6 has bile acid binding [direct assay: PMID 18952094]